Prostate cancer cell lines
Organism: Homo sapiens
Source: UniProt tissue, tissue

Members (11):
- BMP4, CD164, CREB3L4, MAK, MEFV, PIM1, POTED, PRAC1, PROM2, TRIM68, TSPY1